Arachidonate metabolism: steps and enzymes across species (part 1 of 2)

Class: Lipid metabolism. Curated in 16 organisms.

Members:
- Cytochrome P450 1A2 (EC 1.14.14.1, 4.2.1.152), 13 proteins: an organic molecule + reduced [NADPH--hemoprotein reductase] + O2 = an alcohol + oxidized [NADPH--hemoprotein reductase] + H2O + H(+); 17beta-estradiol + reduced [NADPH--hemoprotein reductase] + O2 = 2-hydroxy-17beta-estradiol + oxidized [NADPH--hemoprotein reductase] + H2O + H(+); 17beta-estradiol + reduced [NADPH--hemoprotein reductase] + O2 = 4-hydroxy-17beta-estradiol + oxidized [NADPH--hemoprotein reductase] + H2O + H(+); estrone + reduced [NADPH--hemoprotein reductase] + O2 = 2-hydroxyestrone + oxidized [NADPH--hemoprotein reductase] + H2O + H(+); estrone + reduced [NADPH--hemoprotein reductase] + O2 = 4-hydroxyestrone + oxidized [NADPH--hemoprotein reductase] + H2O + H(+); cholesterol + reduced [NADPH--hemoprotein reductase] + O2 = 25-hydroxycholesterol + oxidized [NADPH--hemoprotein reductase] + H2O + H(+); all-trans-retinol + reduced [NADPH--hemoprotein reductase] + O2 = all-trans-retinal + oxidized [NADPH--hemoprotein reductase] + 2 H2O + H(+); all-trans-retinal + reduced [NADPH--hemoprotein reductase] + O2 = all-trans-retinoate + oxidized [NADPH--hemoprotein reductase] + H2O + 2 H(+); (5Z,8Z,11Z,14Z)-eicosatetraenoate + reduced [NADPH--hemoprotein reductase] + O2 = (14R,15S)-epoxy-(5Z,8Z,11Z)-eicosatrienoate + oxidized [NADPH--hemoprotein reductase] + H2O + H(+); (5Z,8Z,11Z,14Z)-eicosatetraenoate + reduced [NADPH--hemoprotein reductase] + O2 = (14S,15R)-epoxy-(5Z,8Z,11Z)-eicosatrienoate + oxidized [NADPH--hemoprotein reductase] + H2O + H(+); (5Z,8Z,11Z,14Z,17Z)-eicosapentaenoate + reduced [NADPH--hemoprotein reductase] + O2 = (17R,18S)-epoxy-(5Z,8Z,11Z,14Z)-eicosatetraenoate + oxidized [NADPH--hemoprotein reductase] + H2O + H(+); (4Z,7Z,10Z,13Z,16Z,19Z)-docosahexaenoate + reduced [NADPH--hemoprotein reductase] + O2 = (19R,20S)-epoxy-(4Z,7Z,10Z,13Z,16Z)-docosapentaenoate + oxidized [NADPH--hemoprotein reductase] + H2O + H(+); (5S)-hydroperoxy-(6E,8Z,11Z,14Z)-eicosatetraenoate = 5-oxo-(6E,8Z,11Z,14Z)-eicosatetraenoate + H2O; (12S)-hydroperoxy-(5Z,8Z,10E,14Z)-eicosatetraenoate = 12-oxo-(5Z,8Z,10E,14Z)-eicosatetraenoate + H2O; (15S)-hydroperoxy-(5Z,8Z,11Z,13E)-eicosatetraenoate = 15-oxo-(5Z,8Z,11Z,13E)-eicosatetraenoate + H2O; (13S)-hydroperoxy-(9Z,11E)-octadecadienoate = 13-oxo-(9Z,11E)-octadecadienoate + H2O; (5Z,8Z,11Z,14Z)-eicosatetraenoate + reduced [NADPH--hemoprotein reductase] + O2 = 13-hydroxy-(5Z,8Z,11Z,14Z)-eicosatetraenoate + oxidized [NADPH--hemoprotein reductase] + H2O + H(+); (5Z,8Z,11Z,14Z)-eicosatetraenoate + reduced [NADPH--hemoprotein reductase] + O2 = 19-hydroxy-(5Z,8Z,11Z,14Z)-eicosatetraenoate + oxidized [NADPH--hemoprotein reductase] + H2O + H(+); (9Z,12Z)-octadecadienoate + reduced [NADPH--hemoprotein reductase] + O2 = 11-hydroxy-(9Z,12Z)-octadecadienoate + oxidized [NADPH--hemoprotein reductase] + H2O + H(+)
- Cytosolic phospholipase A2 (EC 3.1.1.4, 3.1.1.5), 7 proteins: a 1,2-diacyl-sn-glycero-3-phosphocholine + H2O = a 1-acyl-sn-glycero-3-phosphocholine + a fatty acid + H(+); a 1-O-alkyl-2-acyl-sn-glycero-3-phosphocholine + H2O = a 1-O-alkyl-sn-glycero-3-phosphocholine + a fatty acid + H(+); a 1-acyl-sn-glycero-3-phosphocholine + H2O = sn-glycerol 3-phosphocholine + a fatty acid + H(+); 1-hexadecanoyl-2-(5Z,8Z,11Z,14Z-eicosatetraenoyl)-sn-glycero-3-phosphocholine + H2O = 1-hexadecanoyl-sn-glycero-3-phosphocholine + (5Z,8Z,11Z,14Z)-eicosatetraenoate + H(+); 1,2-di-(5Z,8Z,11Z,14Z-eicosatetraenoyl)-sn-glycero-3-phosphocholine + H2O = 1-(5Z,8Z,11Z,14Z-eicosatetraenoyl)-sn-glycero-3-phosphocholine + (5Z,8Z,11Z,14Z)-eicosatetraenoate + H(+); 1-octadecanoyl-2-(5Z,8Z,11Z,14Z-eicosatetraenoyl)-sn-glycero-3-phosphocholine + H2O = 1-octadecanoyl-sn-glycero-3-phosphocholine + (5Z,8Z,11Z,14Z)-eicosatetraenoate + H(+); 1-hexadecanoyl-2-(9Z,12Z-octadecadienoyl)-sn-glycero-3-phosphocholine + H2O = (9Z,12Z)-octadecadienoate + 1-hexadecanoyl-sn-glycero-3-phosphocholine + H(+); 1-octadecanoyl-2-(9Z,12Z,15Z-octadecatrienoyl)-sn-glycero-3-phosphocholine + H2O = (9Z,12Z,15Z)-octadecatrienoate + 1-octadecanoyl-sn-glycero-3-phosphocholine + H(+); 1-(5Z,8Z,11Z,14Z-eicosatetraenoyl)-2-hexadecanoyl-sn-glycero-3-phosphocholine + H2O = 1-(5Z,8Z,11Z,14Z-eicosatetraenoyl)-sn-glycero-3-phosphocholine + hexadecanoate + H(+); 1-O-hexadecyl-2-(5Z,8Z,11Z,14Z)-eicosatetraenoyl-sn-glycero-3-phosphocholine + H2O = 1-O-hexadecyl-sn-glycero-3-phosphocholine + (5Z,8Z,11Z,14Z)-eicosatetraenoate + H(+); 1,2-di-(9Z-octadecenoyl)-sn-glycero-3-phospho-(1'-sn-glycerol) + H2O = 1-(9Z-octadecenoyl)-sn-glycero-3-phospho-(1'-sn-glycerol) + (9Z)-octadecenoate + H(+); 1-octadecanoyl-2-(5Z,8Z,11Z,14Z-eicosatetraenoyl)-sn-glycero-3-phosphate + H2O = 1-octadecanoyl-sn-glycero-3-phosphate + (5Z,8Z,11Z,14Z)-eicosatetraenoate + H(+); 1-hexadecanoyl-sn-glycero-3-phosphocholine + H2O = sn-glycerol 3-phosphocholine + hexadecanoate + H(+); 2-(prostaglandin E2)-sn-glycero-3-phosphoethanolamine + H2O = sn-glycero-3-phosphoethanolamine + prostaglandin E2 + H(+); 2-[(15S)-hydroxy-(5Z,8Z,11Z,13E)-eicosatetraenoyl]-sn-glycero-3-phosphocholine + H2O = (15S)-hydroxy-(5Z,8Z,11Z,13E)-eicosatetraenoate + sn-glycerol 3-phosphocholine + H(+); 2-[(15R)-hydroxy-(5Z,8Z,11Z,13E)-eicosatetraenoyl]-sn-glycero-3-phosphocholine + H2O = (15R)-hydroxy-(5Z,8Z,11Z,13E)-eicosatetraenoate + sn-glycerol 3-phosphocholine + H(+); 2-(prostaglandin E2)-sn-glycero-3-phosphocholine + H2O = prostaglandin E2 + sn-glycerol 3-phosphocholine + H(+); 2-[(11R)-hydroxy-(5Z,8Z,12E,14Z)-eicosatetraenoyl]-sn-glycero-3-phosphocholine + H2O = (11R)-hydroxy-(5Z,8Z,12E,14Z)-eicosatetraenoate + sn-glycerol 3-phosphocholine + H(+); 1-(5Z,8Z,11Z,14Z-eicosatetraenoyl)-2-O-hexadecyl-sn-glycero-3-phosphocholine + H2O = 2-O-hexadecyl-sn-glycero-3-phosphocholine + (5Z,8Z,11Z,14Z)-eicosatetraenoate + H(+); 1-octadecanoyl-2-(5Z,8Z,11Z,14Z-eicosatetraenoyl)-sn-glycero-3-phosphocholine + glycerol = 1-(5Z,8Z,11Z,14Z-eicosatetraenoyl)-glycerol + 1-octadecanoyl-sn-glycero-3-phosphocholine; 1-octadecanoyl-2-(9Z,12Z,15Z-octadecatrienoyl)-sn-glycero-3-phosphocholine + glycerol = 1-(9Z,12Z,15Z-octadecatrienoyl)-glycerol + 1-octadecanoyl-sn-glycero-3-phosphocholine
- Glutathione S-transferase 3, mitochondrial (EC 2.5.1.-, 1.11.1.-, 4.4.1.20), 3 proteins: leukotriene C4 = leukotriene A4 + glutathione; 15-deoxy-Delta(12,14)-prostaglandin J2 + glutathione = 15-deoxy-Delta(12,14)-prostaglandin J2-S-(R)-glutathione; (5S)-hydroperoxy-(6E,8Z,11Z,14Z)-eicosatetraenoate + 2 glutathione = (5S)-hydroxy-(6E,8Z,11Z,14Z)-eicosatetraenoate + glutathione disulfide + H2O
- Cytochrome P450 1B1 (EC 1.14.14.1, 4.2.1.152), 3 proteins: an organic molecule + reduced [NADPH--hemoprotein reductase] + O2 = an alcohol + oxidized [NADPH--hemoprotein reductase] + H2O + H(+); 17beta-estradiol + reduced [NADPH--hemoprotein reductase] + O2 = 2-hydroxy-17beta-estradiol + oxidized [NADPH--hemoprotein reductase] + H2O + H(+); 17beta-estradiol + reduced [NADPH--hemoprotein reductase] + O2 = 4-hydroxy-17beta-estradiol + oxidized [NADPH--hemoprotein reductase] + H2O + H(+); estrone + reduced [NADPH--hemoprotein reductase] + O2 = 2-hydroxyestrone + oxidized [NADPH--hemoprotein reductase] + H2O + H(+); estrone + reduced [NADPH--hemoprotein reductase] + O2 = 4-hydroxyestrone + oxidized [NADPH--hemoprotein reductase] + H2O + H(+); testosterone + reduced [NADPH--hemoprotein reductase] + O2 = 6beta,17beta-dihydroxyandrost-4-en-3-one + oxidized [NADPH--hemoprotein reductase] + H2O + H(+); progesterone + reduced [NADPH--hemoprotein reductase] + O2 = 6beta-hydroxyprogesterone + oxidized [NADPH--hemoprotein reductase] + H2O + H(+); progesterone + reduced [NADPH--hemoprotein reductase] + O2 = 16alpha-hydroxyprogesterone + oxidized [NADPH--hemoprotein reductase] + H2O + H(+); all-trans-retinol + reduced [NADPH--hemoprotein reductase] + O2 = all-trans-retinal + oxidized [NADPH--hemoprotein reductase] + 2 H2O + H(+); all-trans-retinal + reduced [NADPH--hemoprotein reductase] + O2 = all-trans-retinoate + oxidized [NADPH--hemoprotein reductase] + H2O + 2 H(+); (5Z,8Z,11Z,14Z)-eicosatetraenoate + reduced [NADPH--hemoprotein reductase] + O2 = (8R,9S)-epoxy-(5Z,11Z,14Z)-eicosatrienoate + oxidized [NADPH--hemoprotein reductase] + H2O + H(+); (5Z,8Z,11Z,14Z)-eicosatetraenoate + reduced [NADPH--hemoprotein reductase] + O2 = (11R,12S)-epoxy-(5Z,8Z,14Z)-eicosatrienoate + oxidized [NADPH--hemoprotein reductase] + H2O + H(+); (5Z,8Z,11Z,14Z)-eicosatetraenoate + reduced [NADPH--hemoprotein reductase] + O2 = (11S,12R)-epoxy-(5Z,8Z,14Z)-eicosatrienoate + oxidized [NADPH--hemoprotein reductase] + H2O + H(+); (5Z,8Z,11Z,14Z)-eicosatetraenoate + reduced [NADPH--hemoprotein reductase] + O2 = (14R,15S)-epoxy-(5Z,8Z,11Z)-eicosatrienoate + oxidized [NADPH--hemoprotein reductase] + H2O + H(+); (5S)-hydroperoxy-(6E,8Z,11Z,14Z)-eicosatetraenoate = 5-oxo-(6E,8Z,11Z,14Z)-eicosatetraenoate + H2O; (12S)-hydroperoxy-(5Z,8Z,10E,14Z)-eicosatetraenoate = 12-oxo-(5Z,8Z,10E,14Z)-eicosatetraenoate + H2O; (13S)-hydroperoxy-(9Z,11E)-octadecadienoate = 13-oxo-(9Z,11E)-octadecadienoate + H2O; (15S)-hydroperoxy-(5Z,8Z,11Z,13E)-eicosatetraenoate = 15-oxo-(5Z,8Z,11Z,13E)-eicosatetraenoate + H2O
- Allene oxide synthase-lipoxygenase protein (EC 4.2.1.-, 1.13.11.40), 1 protein: (5Z,8Z,11Z,14Z)-eicosatetraenoate + O2 = (8R)-hydroperoxy-(5Z,9E,11Z,14Z)-eicosatetraenoate; (8R)-hydroperoxy-(5Z,9E,11Z,14Z)-eicosatetraenoate = 8,9-epoxy-(5Z,9E,11Z,14Z)-eicosatetraenoate + H2O; (5Z,8Z,11Z,14Z,17Z)-eicosapentaenoate + O2 = (8R)-hydroperoxy-(5Z,9E,11Z,14Z,17Z)-eicosapentaenoate; (4Z,7Z,10Z,13Z,16Z,19Z)-docosahexaenoate + O2 = 10-hydroperoxy-(4Z,7Z,11E,13Z,16Z,19Z)-docosahexaenoate; (8Z,11Z,14Z)-eicosatrienoate + O2 = (8R)-hydroperoxy-(9E,11Z,14Z)-eicosatrienoate; (8Z,11Z,14Z)-eicosatrienoate + O2 = 10-hydroperoxy-(8Z,11Z,14Z)-eicosatrienoate; (8Z,11Z,14Z)-eicosatrienoate + O2 = 11-hydroperoxy-(8Z,12E,14Z)-eicosatrienoate
- Cytochrome P450 2C8 (EC 1.14.14.1), 1 protein: an organic molecule + reduced [NADPH--hemoprotein reductase] + O2 = an alcohol + oxidized [NADPH--hemoprotein reductase] + H2O + H(+); (5Z,8Z,11Z,14Z)-eicosatetraenoate + reduced [NADPH--hemoprotein reductase] + O2 = (11R,12S)-epoxy-(5Z,8Z,14Z)-eicosatrienoate + oxidized [NADPH--hemoprotein reductase] + H2O + H(+); (5Z,8Z,11Z,14Z)-eicosatetraenoate + reduced [NADPH--hemoprotein reductase] + O2 = (11S,12R)-epoxy-(5Z,8Z,14Z)-eicosatrienoate + oxidized [NADPH--hemoprotein reductase] + H2O + H(+); (5Z,8Z,11Z,14Z)-eicosatetraenoate + reduced [NADPH--hemoprotein reductase] + O2 = (14R,15S)-epoxy-(5Z,8Z,11Z)-eicosatrienoate + oxidized [NADPH--hemoprotein reductase] + H2O + H(+); (5Z,8Z,11Z,14Z)-eicosatetraenoate + reduced [NADPH--hemoprotein reductase] + O2 = (14S,15R)-epoxy-(5Z,8Z,11Z)-eicosatrienoate + oxidized [NADPH--hemoprotein reductase] + H2O + H(+); (5Z,8Z,11Z,14Z,17Z)-eicosapentaenoate + reduced [NADPH--hemoprotein reductase] + O2 = 11,12-epoxy-(5Z,8Z,14Z,17Z)-eicosatetraenoate + oxidized [NADPH--hemoprotein reductase] + H2O + H(+); (5Z,8Z,11Z,14Z,17Z)-eicosapentaenoate + reduced [NADPH--hemoprotein reductase] + O2 = 14,15-epoxy-(5Z,8Z,11Z,17Z)-eicosatetraenoate + oxidized [NADPH--hemoprotein reductase] + H2O + H(+); (5Z,8Z,11Z,14Z,17Z)-eicosapentaenoate + reduced [NADPH--hemoprotein reductase] + O2 = (17R,18S)-epoxy-(5Z,8Z,11Z,14Z)-eicosatetraenoate + oxidized [NADPH--hemoprotein reductase] + H2O + H(+); (5Z,8Z,11Z,14Z,17Z)-eicosapentaenoate + reduced [NADPH--hemoprotein reductase] + O2 = (17S,18R)-epoxy-(5Z,8Z,11Z,14Z)-eicosatetraenoate + oxidized [NADPH--hemoprotein reductase] + H2O + H(+); (4Z,7Z,10Z,13Z,16Z,19Z)-docosahexaenoate + reduced [NADPH--hemoprotein reductase] + O2 = (19R,20S)-epoxy-(4Z,7Z,10Z,13Z,16Z)-docosapentaenoate + oxidized [NADPH--hemoprotein reductase] + H2O + H(+); (4Z,7Z,10Z,13Z,16Z,19Z)-docosahexaenoate + reduced [NADPH--hemoprotein reductase] + O2 = (19S,20R)-epoxy-(4Z,7Z,10Z,13Z,16Z)-docosapentaenoate + oxidized [NADPH--hemoprotein reductase] + H2O + H(+); all-trans-retinoate + reduced [NADPH--hemoprotein reductase] + O2 = all-trans-4-hydroxyretinoate + oxidized [NADPH--hemoprotein reductase] + H2O + H(+); 17beta-estradiol + reduced [NADPH--hemoprotein reductase] + O2 = 16alpha,17beta-estriol + oxidized [NADPH--hemoprotein reductase] + H2O + H(+); estrone + reduced [NADPH--hemoprotein reductase] + O2 = 16alpha-hydroxyestrone + oxidized [NADPH--hemoprotein reductase] + H2O + H(+)
- Cytochrome P450 2C9 (EC 1.14.14.1, 1.14.14.53, 1.14.14.51, 1.14.14.52), 1 protein: an organic molecule + reduced [NADPH--hemoprotein reductase] + O2 = an alcohol + oxidized [NADPH--hemoprotein reductase] + H2O + H(+); (5Z,8Z,11Z,14Z)-eicosatetraenoate + reduced [NADPH--hemoprotein reductase] + O2 = (8R,9S)-epoxy-(5Z,11Z,14Z)-eicosatrienoate + oxidized [NADPH--hemoprotein reductase] + H2O + H(+); (5Z,8Z,11Z,14Z)-eicosatetraenoate + reduced [NADPH--hemoprotein reductase] + O2 = (8S,9R)-epoxy-(5Z,11Z,14Z)-eicosatrienoate + oxidized [NADPH--hemoprotein reductase] + H2O + H(+); (5Z,8Z,11Z,14Z)-eicosatetraenoate + reduced [NADPH--hemoprotein reductase] + O2 = (11R,12S)-epoxy-(5Z,8Z,14Z)-eicosatrienoate + oxidized [NADPH--hemoprotein reductase] + H2O + H(+); (5Z,8Z,11Z,14Z)-eicosatetraenoate + reduced [NADPH--hemoprotein reductase] + O2 = (11S,12R)-epoxy-(5Z,8Z,14Z)-eicosatrienoate + oxidized [NADPH--hemoprotein reductase] + H2O + H(+); (5Z,8Z,11Z,14Z)-eicosatetraenoate + reduced [NADPH--hemoprotein reductase] + O2 = (14R,15S)-epoxy-(5Z,8Z,11Z)-eicosatrienoate + oxidized [NADPH--hemoprotein reductase] + H2O + H(+); (5Z,8Z,11Z,14Z)-eicosatetraenoate + reduced [NADPH--hemoprotein reductase] + O2 = (14S,15R)-epoxy-(5Z,8Z,11Z)-eicosatrienoate + oxidized [NADPH--hemoprotein reductase] + H2O + H(+); (5Z,8Z,11Z,14Z,17Z)-eicosapentaenoate + reduced [NADPH--hemoprotein reductase] + O2 = 8,9-epoxy-(5Z,11Z,14Z,17Z)-eicosatetraenoate + oxidized [NADPH--hemoprotein reductase] + H2O + H(+); (5Z,8Z,11Z,14Z,17Z)-eicosapentaenoate + reduced [NADPH--hemoprotein reductase] + O2 = 11,12-epoxy-(5Z,8Z,14Z,17Z)-eicosatetraenoate + oxidized [NADPH--hemoprotein reductase] + H2O + H(+); (5Z,8Z,11Z,14Z,17Z)-eicosapentaenoate + reduced [NADPH--hemoprotein reductase] + O2 = 14,15-epoxy-(5Z,8Z,11Z,17Z)-eicosatetraenoate + oxidized [NADPH--hemoprotein reductase] + H2O + H(+); (5Z,8Z,11Z,14Z,17Z)-eicosapentaenoate + reduced [NADPH--hemoprotein reductase] + O2 = (17R,18S)-epoxy-(5Z,8Z,11Z,14Z)-eicosatetraenoate + oxidized [NADPH--hemoprotein reductase] + H2O + H(+); cholesterol + reduced [NADPH--hemoprotein reductase] + O2 = 25-hydroxycholesterol + oxidized [NADPH--hemoprotein reductase] + H2O + H(+); 17beta-estradiol + reduced [NADPH--hemoprotein reductase] + O2 = 2-hydroxy-17beta-estradiol + oxidized [NADPH--hemoprotein reductase] + H2O + H(+); estrone + reduced [NADPH--hemoprotein reductase] + O2 = 2-hydroxyestrone + oxidized [NADPH--hemoprotein reductase] + H2O + H(+); (5Z,8Z,11Z,14Z)-eicosatetraenoate + reduced [NADPH--hemoprotein reductase] + O2 = (11R)-hydroxy-(5Z,8Z,12E,14Z)-eicosatetraenoate + oxidized [NADPH--hemoprotein reductase] + H2O + H(+); (5Z,8Z,11Z,14Z)-eicosatetraenoate + reduced [NADPH--hemoprotein reductase] + O2 = (12R)-hydroxy-(5Z,8Z,10E,14Z)-eicosatetraenoate + oxidized [NADPH--hemoprotein reductase] + H2O + H(+); (5Z,8Z,11Z,14Z)-eicosatetraenoate + reduced [NADPH--hemoprotein reductase] + O2 = (15R)-hydroxy-(5Z,8Z,11Z,13E)-eicosatetraenoate + oxidized [NADPH--hemoprotein reductase] + H2O + H(+); (5Z,8Z,11Z,14Z)-eicosatetraenoate + reduced [NADPH--hemoprotein reductase] + O2 = 10-hydroxy-(5Z,8Z,11Z,14Z)-eicosatetraenoate + oxidized [NADPH--hemoprotein reductase] + H2O + H(+); (9Z,12Z)-octadecadienoate + reduced [NADPH--hemoprotein reductase] + O2 = (13R)-hydroxy-(9Z,11E)-octadecadienoate + oxidized [NADPH--hemoprotein reductase] + H2O + H(+); (9Z,12Z)-octadecadienoate + reduced [NADPH--hemoprotein reductase] + O2 = (9R)-hydroxy-(10E,12Z)-octadecadienoate + oxidized [NADPH--hemoprotein reductase] + H2O + H(+); (5Z,8Z,11Z,14Z)-eicosatetraenoate + reduced [NADPH--hemoprotein reductase] + O2 = 19-hydroxy-(5Z,8Z,11Z,14Z)-eicosatetraenoate + oxidized [NADPH--hemoprotein reductase] + H2O + H(+); (5Z,8Z,11Z,14Z)-eicosatetraenoate + reduced [NADPH--hemoprotein reductase] + O2 = 13(S)-hydroxy-(5Z,8Z,11Z,14Z)-eicosatetraenoate + oxidized [NADPH--hemoprotein reductase] + H2O + H(+); (5Z,8Z,11Z,14Z)-eicosatetraenoate + reduced [NADPH--hemoprotein reductase] + O2 = 14,15-epoxy-(5Z,8Z,11Z)-eicosatrienoate + oxidized [NADPH--hemoprotein reductase] + H2O + H(+); (5Z,8Z,11Z,14Z)-eicosatetraenoate + reduced [NADPH--hemoprotein reductase] + O2 = 11,12-epoxy-(5Z,8Z,14Z)-eicosatrienoate + oxidized [NADPH--hemoprotein reductase] + H2O + H(+); (5Z,8Z,11Z,14Z)-eicosatetraenoate + reduced [NADPH--hemoprotein reductase] + O2 = 13-hydroxy-(5Z,8Z,11Z,14Z)-eicosatetraenoate + oxidized [NADPH--hemoprotein reductase] + H2O + H(+); (4R)-limonene + reduced [NADPH--hemoprotein reductase] + O2 = (1R,5S)-carveol + oxidized [NADPH--hemoprotein reductase] + H2O + H(+); (4S)-limonene + reduced [NADPH--hemoprotein reductase] + O2 = (1S,5R)-carveol + oxidized [NADPH--hemoprotein reductase] + H2O + H(+); (4S)-limonene + reduced [NADPH--hemoprotein reductase] + O2 = (4S)-perillyl alcohol + oxidized [NADPH--hemoprotein reductase] + H2O + H(+)
- Cytochrome P450 2J2 (EC 1.14.14.-, 1.14.14.74, 1.14.14.73, 5.4.4.7), 1 protein: (5Z,8Z,11Z,14Z)-eicosatetraenoate + reduced [NADPH--hemoprotein reductase] + O2 = 5,6-epoxy-(8Z,11Z,14Z)-eicosatrienoate + oxidized [NADPH--hemoprotein reductase] + H2O + H(+); (5Z,8Z,11Z,14Z)-eicosatetraenoate + reduced [NADPH--hemoprotein reductase] + O2 = (8R,9S)-epoxy-(5Z,11Z,14Z)-eicosatrienoate + oxidized [NADPH--hemoprotein reductase] + H2O + H(+); (5Z,8Z,11Z,14Z)-eicosatetraenoate + reduced [NADPH--hemoprotein reductase] + O2 = (8S,9R)-epoxy-(5Z,11Z,14Z)-eicosatrienoate + oxidized [NADPH--hemoprotein reductase] + H2O + H(+); (5Z,8Z,11Z,14Z)-eicosatetraenoate + reduced [NADPH--hemoprotein reductase] + O2 = (11R,12S)-epoxy-(5Z,8Z,14Z)-eicosatrienoate + oxidized [NADPH--hemoprotein reductase] + H2O + H(+); (5Z,8Z,11Z,14Z)-eicosatetraenoate + reduced [NADPH--hemoprotein reductase] + O2 = (11S,12R)-epoxy-(5Z,8Z,14Z)-eicosatrienoate + oxidized [NADPH--hemoprotein reductase] + H2O + H(+); (5Z,8Z,11Z,14Z)-eicosatetraenoate + reduced [NADPH--hemoprotein reductase] + O2 = (14R,15S)-epoxy-(5Z,8Z,11Z)-eicosatrienoate + oxidized [NADPH--hemoprotein reductase] + H2O + H(+); (5Z,8Z,11Z,14Z)-eicosatetraenoate + reduced [NADPH--hemoprotein reductase] + O2 = (14S,15R)-epoxy-(5Z,8Z,11Z)-eicosatrienoate + oxidized [NADPH--hemoprotein reductase] + H2O + H(+); (15S)-hydroperoxy-(5Z,8Z,11Z,13E)-eicosatetraenoate = (13S)-hydroxy-(14S,15S)-epoxy-(5Z,8Z,11Z)-eicosatrienoate; (15S)-hydroperoxy-(5Z,8Z,11Z,13E)-eicosatetraenoate = (13R)-hydroxy-(14S,15S)-epoxy-(5Z,8Z,11Z)-eicosatrienoate; (5Z,8Z,11Z,14Z,17Z)-eicosapentaenoate + reduced [NADPH--hemoprotein reductase] + O2 = (17R,18S)-epoxy-(5Z,8Z,11Z,14Z)-eicosatetraenoate + oxidized [NADPH--hemoprotein reductase] + H2O + H(+); (5Z,8Z,11Z,14Z,17Z)-eicosapentaenoate + reduced [NADPH--hemoprotein reductase] + O2 = (17S,18R)-epoxy-(5Z,8Z,11Z,14Z)-eicosatetraenoate + oxidized [NADPH--hemoprotein reductase] + H2O + H(+); (4Z,7Z,10Z,13Z,16Z,19Z)-docosahexaenoate + reduced [NADPH--hemoprotein reductase] + O2 = (19R,20S)-epoxy-(4Z,7Z,10Z,13Z,16Z)-docosapentaenoate + oxidized [NADPH--hemoprotein reductase] + H2O + H(+); (4Z,7Z,10Z,13Z,16Z,19Z)-docosahexaenoate + reduced [NADPH--hemoprotein reductase] + O2 = (19S,20R)-epoxy-(4Z,7Z,10Z,13Z,16Z)-docosapentaenoate + oxidized [NADPH--hemoprotein reductase] + H2O + H(+); albendazole + reduced [NADPH--hemoprotein reductase] + O2 = hydroxyalbendazole + oxidized [NADPH--hemoprotein reductase] + H2O + H(+); albendazole + reduced [NADPH--hemoprotein reductase] + O2 = albendazole S-oxide + oxidized [NADPH--hemoprotein reductase] + H2O + H(+); fenbendazole + reduced [NADPH--hemoprotein reductase] + O2 = fenbendazole S-oxide + oxidized [NADPH--hemoprotein reductase] + H2O + H(+)
- Cytochrome P450 2U1 (EC 1.14.14.80), 1 protein: an omega-methyl-long-chain fatty acid + reduced [NADPH--hemoprotein reductase] + O2 = an omega-hydroxy-long-chain fatty acid + oxidized [NADPH--hemoprotein reductase] + H2O + H(+); (5Z,8Z,11Z,14Z)-eicosatetraenoate + reduced [NADPH--hemoprotein reductase] + O2 = 19-hydroxy-(5Z,8Z,11Z,14Z)-eicosatetraenoate + oxidized [NADPH--hemoprotein reductase] + H2O + H(+); (5Z,8Z,11Z,14Z)-eicosatetraenoate + reduced [NADPH--hemoprotein reductase] + O2 = 20-hydroxy-(5Z,8Z,11Z,14Z)-eicosatetraenoate + oxidized [NADPH--hemoprotein reductase] + H2O + H(+); N-[(5Z,8Z,11Z,14Z)-eicosatetraenoyl]-serotonin + reduced [NADPH--hemoprotein reductase] + O2 = 2-oxo-N-[(5Z,8Z,11Z,14Z)-eicosatetraenoyl]-serotonin + oxidized [NADPH--hemoprotein reductase] + H2O + H(+)
- Cytochrome P450 4A11 (EC 1.14.14.1, 1.14.14.80), 1 protein: an organic molecule + reduced [NADPH--hemoprotein reductase] + O2 = an alcohol + oxidized [NADPH--hemoprotein reductase] + H2O + H(+); an omega-methyl-long-chain fatty acid + reduced [NADPH--hemoprotein reductase] + O2 = an omega-hydroxy-long-chain fatty acid + oxidized [NADPH--hemoprotein reductase] + H2O + H(+); dodecanoate + reduced [NADPH--hemoprotein reductase] + O2 = 12-hydroxydodecanoate + oxidized [NADPH--hemoprotein reductase] + H2O + H(+); tetradecanoate + reduced [NADPH--hemoprotein reductase] + O2 = 14-hydroxytetradecanoate + oxidized [NADPH--hemoprotein reductase] + H2O + H(+); hexadecanoate + reduced [NADPH--hemoprotein reductase] + O2 = 16-hydroxyhexadecanoate + oxidized [NADPH--hemoprotein reductase] + H2O + H(+); (9Z)-octadecenoate + reduced [NADPH--hemoprotein reductase] + O2 = 18-hydroxy-(9Z)-octadecenoate + oxidized [NADPH--hemoprotein reductase] + H2O + H(+); (5Z,8Z,11Z,14Z)-eicosatetraenoate + reduced [NADPH--hemoprotein reductase] + O2 = 20-hydroxy-(5Z,8Z,11Z,14Z)-eicosatetraenoate + oxidized [NADPH--hemoprotein reductase] + H2O + H(+); 22-hydroxydocosanoate + reduced [NADPH--hemoprotein reductase] + O2 = 22-oxodocosanoate + oxidized [NADPH--hemoprotein reductase] + 2 H2O + H(+); 22-oxodocosanoate + reduced [NADPH--hemoprotein reductase] + O2 = docosanedioate + oxidized [NADPH--hemoprotein reductase] + H2O + 2 H(+); (9R,10S)-epoxy-octadecanoate + reduced [NADPH--hemoprotein reductase] + O2 = 18-hydroxy-(9R,10S)-epoxy-octadecanoate + oxidized [NADPH--hemoprotein reductase] + H2O + H(+); 3-hydroxyhexadecanoate + reduced [NADPH--hemoprotein reductase] + O2 = 3,16-dihydroxyhexadecanoate + oxidized [NADPH--hemoprotein reductase] + H2O + H(+)
- Cytochrome P450 4F11 (EC 1.14.14.1, 1.14.14.79, 1.14.14.80, 1.14.14.78), 1 protein: an organic molecule + reduced [NADPH--hemoprotein reductase] + O2 = an alcohol + oxidized [NADPH--hemoprotein reductase] + H2O + H(+); an omega-methyl-long-chain fatty acid + reduced [NADPH--hemoprotein reductase] + O2 = an omega-hydroxy-long-chain fatty acid + oxidized [NADPH--hemoprotein reductase] + H2O + H(+); dodecanoate + reduced [NADPH--hemoprotein reductase] + O2 = 12-hydroxydodecanoate + oxidized [NADPH--hemoprotein reductase] + H2O + H(+); hexadecanoate + reduced [NADPH--hemoprotein reductase] + O2 = 16-hydroxyhexadecanoate + oxidized [NADPH--hemoprotein reductase] + H2O + H(+); (9Z)-octadecenoate + reduced [NADPH--hemoprotein reductase] + O2 = 18-hydroxy-(9Z)-octadecenoate + oxidized [NADPH--hemoprotein reductase] + H2O + H(+); (5Z,8Z,11Z,14Z)-eicosatetraenoate + reduced [NADPH--hemoprotein reductase] + O2 = 20-hydroxy-(5Z,8Z,11Z,14Z)-eicosatetraenoate + oxidized [NADPH--hemoprotein reductase] + H2O + H(+); (4Z,7Z,10Z,13Z,16Z,19Z)-docosahexaenoate + reduced [NADPH--hemoprotein reductase] + O2 = 22-hydroxy-(4Z,7Z,10Z,13Z,16Z,19Z)-docosahexaenoate + oxidized [NADPH--hemoprotein reductase] + H2O + H(+); 8-hydroxy-(5Z,9E,11Z,14Z)-eicosatetraenoate + reduced [NADPH--hemoprotein reductase] + O2 = 8,20-dihydroxy-(5Z,9E,11Z,14Z)-eicosatetraenoate + oxidized [NADPH--hemoprotein reductase] + H2O + H(+); 3-hydroxyhexadecanoate + reduced [NADPH--hemoprotein reductase] + O2 = 3,16-dihydroxyhexadecanoate + oxidized [NADPH--hemoprotein reductase] + H2O + H(+); 3-hydroxyoctadecanoate + reduced [NADPH--hemoprotein reductase] + O2 = 3,18-dihydroxyoctadecanoate + oxidized [NADPH--hemoprotein reductase] + H2O + H(+); phylloquinone + reduced [NADPH--hemoprotein reductase] + O2 = omega-hydroxyphylloquinone + oxidized [NADPH--hemoprotein reductase] + H2O + H(+); menaquinone-4 + reduced [NADPH--hemoprotein reductase] + O2 = omega-hydroxymenaquinone-4 + oxidized [NADPH--hemoprotein reductase] + H2O + H(+); 2-hexyl-5-pentylresorcinol + reduced [NADPH--hemoprotein reductase] + O2 = 2-hexyl-5-(5-hydroxypentyl)resorcinol + oxidized [NADPH--hemoprotein reductase] + H2O + H(+); 2-hexyl-5-heptylresorcinol + reduced [NADPH--hemoprotein reductase] + O2 = 2-hexyl-5-(7-hydroxyheptyl)resorcinol + oxidized [NADPH--hemoprotein reductase] + H2O + H(+); 12-hydroxy-(5Z,8Z,10E,14Z)-eicosatetraenoate + reduced [NADPH--hemoprotein reductase] + O2 = 12,20-dihydroxy-(5Z,8Z,10E,14Z)-eicosatetraenoate + oxidized [NADPH--hemoprotein reductase] + H2O + H(+); 15-hydroxy-(5Z,8Z,11Z,13E)-eicosatetraenoate + reduced [NADPH--hemoprotein reductase] + O2 = 15,20-dihydroxy-(5Z,8Z,11Z,13E)-eicosatetraenoate + oxidized [NADPH--hemoprotein reductase] + H2O + H(+)
